Organism: Bacillus subtilis 168
Source: DBTBS 4.1

Genes
Genes Synonyms Direction Genome position Function COG ID
yrhE
+ 2781209..2784151 COG3383R
yrhD
+ 2784170..2784652 COG2427S

Operon evidence: Northern blotting (3.6 kb transcript)
Reference: Nguyen TT, et al. (2009)

Promoters

No Data

Terminator

Terminator sequence Absolute position Position from stop codon Free energy [kcal/mol] Downstream of
CGAGAACAATAACAGAAAAACAGCCATCTCTGATGATGGCTGTTTTTTTATTCGTCG
                    >>>>>>>>      <<<<<<<<
2784661..2784682
9..30
-14.6
yrhD

Regulated operon: yrhE-yrhD
